Caption: Simplified model of the glutathione metabolic pathway for UV-B versus exogenous ABA treatment. Relevant metabolites and gene content are indicated by heat map bars. For DEGs, redder colors indicate higher relative expression, and greener colors indicate lower. For DMs, the more purple color indicates higher relative expression, and the greener color indicates lower. “*” indicates significant differences
Paper: Regulatory Mechanism of Exogenous ABA on Gibberellin Signaling and Antioxidant Responses in Rhododendron chrysanthum Pall. Under UV-B Stress. Wang Yu, et al. Int J Mol Sci. 2024 Dec;25(24). PMC11728028, F6
Pathway figure: Simplified model of the glutathione metabolic pathway for UV-B versus exogenous ABA treatment
